Equation: hapalindole G + dimethylallyl diphosphate = ambiguine A + diphosphate
Left side:
- hapalindole G: CHEBI:141614; formula C21H23ClN2, charge 0; SMILES [C-]#[N+][C@@H]1[C@@H]2c3c[nH]c4cccc(c34)C(C)(C)[C@H]2C[C@@H](Cl)[C@]1(C)C=C
- dimethylallyl diphosphate [prenyl diphosphate(3−)]: CHEBI:57623; formula C5H9O7P2, charge -3; SMILES CC(C)=CCOP(=O)([O-])OP(=O)([O-])[O-]
Right side:
- ambiguine A: CHEBI:229592; formula C26H31ClN2, charge 0; SMILES [C-]#[N+][C@@H]1[C@@H]2c3c(C(C)(C)C=C)[nH]c4cccc(c34)C(C)(C)[C@H]2C[C@@H](Cl)[C@]1(C)C=C
- diphosphate [diphosphate(3−)]: CHEBI:33019; formula HO7P2, charge -3; SMILES O=P([O-])([O-])OP(=O)([O-])O
Reaction SMILES (left to right): [H][C@@]12C3=CNC4=C3C(=CC=C4)C(C)(C)[C@@]1([H])C[C@@H](Cl)[C@](C)(C=C)[C@@H]2[N+]#[C-].CC(C)=CCOP(=O)([O-])OP(=O)([O-])[O-]>>[H][C@@]12C3=C(C(C)(C)C=C)NC4=C3C(=CC=C4)C(C)(C)[C@@]1([H])C[C@@H](Cl)[C@](C)(C=C)[C@@H]2[N+]#[C-].O=P([O-])([O-])OP(=O)([O-])O
Status: approved, chemically balanced.

Enzymes curated in Swiss-Prot (1 proteins, 1 organisms):
- Fischerella ambigua (strain UTEX 1903): ambP3 (V5TDY7; physiological direction left-to-right; experimental; PMID:24180436)

Literature: PMID:24180436

Enzyme classification: EC 2.5.1.159, hapalindole G dimethylallyltransferase
Cross-references: MetaCyc RXN-19276
Rhea entry RHEA:79227.
